# The FtsH AAA(+) Zinc metaloprotease (FtsH) Family (TC 9.B.307)

Transporter Classification Database family. Class 9: Incompletely Characterized Transport Systems; subclass 9.B: Putative transport proteins.

The FtsH AAA(+) Zinc metaloprotease (FtsH) Family

Cellular proteomes are dynamic and adjusted to permanently changing conditions by ATP-fueled proteolytic machineries. Among the five AAA+ proteases in Escherichia coli FtsH is the only essential and membrane-anchored metalloprotease. FtsH is a homohexamer that uses its ATPase domain to unfold and translocate substrates that are subsequently degraded without the need of ATP in the proteolytic chamber of the protease domain (Bittner et al. 2017). FtsH eliminates misfolded proteins in the context of general quality control and properly folded proteins for regulatory reasons. Trapping approaches have revealed a number of novel FtsH substrates. The review by Bittner et al. 2017 summarizes the substrate diversity of FtsH and presents details on the diverse recognition principles of three well-characterized substrates: LpxC, the key enzyme of lipopolysaccharide biosynthesis; RpoH, the alternative heat-shock sigma factor and YfgM, a bifunctional membrane protein implicated in periplasmic chaperone functions and cytoplasmic stress adaptation.

Crystal structures of a transmembrane helix-lacking FtsH construct from Aquifex aeolicus havebeen determined at 2.9 A (Uthoff and Baumann 2018). The FtsH hexamer is created from two different subunits of the asymmetric unit by the three-fold symmetry of the crystals. Similar to other published structures, all subunits are loaded with ADP, and the two subunits in the asymmetric unit resemble the already known open and closed conformations. Within the ATPase cycle, while the whole subunit switches from the opened to the closed state, pore loop-1 interacts with the substrate and translocates it into the proteolytic chamber. An inactive conformation of the pore loop allows the closed conformation to switch back to the opened state without pushing the substrate out again. This reveals how this new pore loop conformation is induced and how it is linked to the intersubunit signalling network (Uthoff and Baumann 2018).